Organism: Homo sapiens

Complexes listed under this subunit:
1. [this subunit] x2 [PDB; PDB:2xn4]
2. [this subunit] x2, WNK4 x2 [PDB; PDB:4chb]

Subunit: KLHL2